Type: synthetic organic

Targets:
1. AXL receptor tyrosine kinase [AXL] (inhibitor, inhibition, non-selective; pIC50 8.8; human; PMID 26675259)
2. discoidin domain receptor tyrosine kinase 2 [DDR2] (inhibitor, inhibition, non-selective; pIC50 9.3; human; PMID 26675259)
3. EPH receptor A3 [EPHA3] (inhibitor, inhibition, non-selective; pIC50 9.0; human; PMID 26675259)
4. fms related receptor tyrosine kinase 1 [FLT1] (inhibitor, inhibition, non-selective; pIC50 8.2; human; PMID 26675259)
5. fms related receptor tyrosine kinase 3 [FLT3] (inhibitor, inhibition, non-selective; pIC50 8.1; human; PMID 26675259)
6. fms related receptor tyrosine kinase 4 [FLT4] (inhibitor, inhibition, non-selective; pIC50 8.7; human; PMID 26675259)
7. kinase insert domain receptor [KDR] (inhibitor, inhibition, non-selective; pIC50 8.3; human; PMID 26675259)
8. KIT proto-oncogene, receptor tyrosine kinase [KIT] (inhibitor, inhibition, non-selective; pIC50 8.2; human; PMID 26675259)
9. MER proto-oncogene, tyrosine kinase [MERTK] (inhibitor, inhibition, non-selective; pIC50 8.7; human; PMID 26675259)
10. MET proto-oncogene, receptor tyrosine kinase [MET] (inhibitor, inhibition; pIC50 7.7; human; PMID 26675259)
11. neurotrophic receptor tyrosine kinase 1 [NTRK1] (inhibitor, inhibition, non-selective; pIC50 8.3; human; PMID 26675259)
12. platelet derived growth factor receptor alpha [PDGFRA] (inhibitor, inhibition, non-selective; pIC50 7.5; human; PMID 26675259)

Ligand: sitravatinib